Pathway: polypeptide chain elongation
Organism: Shewanella amazonensis (strain ATCC BAA-1098 / SB2B)

Class: Protein biosynthesis

Member: Elongation factor P, gene efp (Sama_1699), UniProt A1S699
  Location: Cytoplasm
  Function: Involved in peptide bond synthesis. Stimulates efficient translation and peptide-bond synthesis on native or reconstituted 70S ribosomes in vitro. Probably functions indirectly by altering the affinity of the ribosome for aminoacyl-tRNA, thus increasing their reactivity as acceptors for peptidyl transferase.
  Evidence for the pathway: by sequence model
